P. gingivalis Kdo2-lipid A (penta-acylated, non-phosphorylated) (cpd46229) in ModelSEED biochemistry

formula C109H198N2O32, charge -2, mass 2048.757; SMILES CCCCCCCCCCCCCCCC(=O)O[C@H](CCCCCCCCCCCC(C)C)CC(=O)N[C@H]1[C@H](OC[C@H]2O[C@H](O)[C@H](NC(=O)C[C@H](O)CCCCCCCCCCCC(C)C)[C@@H](OC(=O)C[C@H](O)CCCCCCCCCCCCC)[C@@H]2O)O[C@H](CO[C@]2(C(=O)[O-])C[C@@H](O[C@]3(C(=O)[O-])C[C@@H](O)[C@@H](O)[C@@H]([C@H](O)CO)O3)[C@@H](O)[C@@H]([C@H](O)CO)O2)[C@@H](O)[C@@H]1OC(=O)C[C@H](O)CCCCCCCCCC(C)C; InChIKey BAJXKNWODNCLEM-KVAFDUGESA-L

Synonyms: P. gingivalis Kdo2-lipid A (penta-acylated, 1,4'-bisdephosphorylated)

MetaCyc CPD-24269

Formed in:
- H2O + P. gingivalis Kdo2-lipid A (penta-acylated, 1-dephosphorylated) => Phosphate + P. gingivalis Kdo2-lipid A (penta-acylated, non-phosphorylated) (rxn59815)
- H2O + P. gingivalis Kdo2-lipid A (penta-acylated, 4'-dephosphorylated) => Phosphate + P. gingivalis Kdo2-lipid A (penta-acylated, non-phosphorylated) (rxn60578)